XBP1s in Transcriptional Regulation of Target Genes
Roles of XBP1s in Transcriptional Regulation of Target Genes. Sung-Min Park, et al. Biomedicines. 2021 Jul;9(7):791. PMC8301375, F4

Proteins interacting with XBP1s. XBP1s interacts with a variety of other proteins, and these molecular mechanisms are important for regulating the protein stability and transcriptional activity of XBP1s. (A) XBP1s interacts with PIN1 in a phosphorylation-dependent manner, and this interaction increases the stability of XBP1s. XBP1s interacts with the WW domain of PIN1 via the Ser288-Pro motif of XBP1s. (B) The p38 MAPK directly phosphorylates the Thr48 and Ser61 residues of XBP1s, thereby enhancing the nuclear translocation of XBP1s []. (C) Insulin induces the interaction of XBP1s with p85α and p85β, the regulatory subunits of PI3K, leading to increased nuclear translocation of XBP1s. (D) IL-15 induces the phosphorylation of AKT, which increases the stability of XBP1s by inhibiting ubiquitination. XBP1s interacts with T-BET to bind to the proximal region of the granzyme B promoter. (E) XBP1s is regulated at the post-translational level via acetylation and deacetylation, mediated by its interaction with p300 and SIRT1, respectively. (F) XBP1s forms a transcriptional complex with HIF1α, which increases the tumorigenicity and progression of triple-negative breast cancer (TNBC). XBP1s also forms a complex with MYC, enhancing the transcriptional activity of XBP1s in tumors. (G) PGC1α reduces the XBP1s stability, which negatively affects the activity and protein level of XBP1s. PGC1α and XBP1s interact with each other in their activation domains to promote the protein degradation of XBP1s via ubiquitination. (H) Fbw7 interacts with XBP1s in a phosphorylation-dependent manner to promote the ubiquitination and degradation of XBP1s. (I) XBP1u functions as a negative feedback regulator of XBP1s via direct interaction. The complex of XBP1u and XBP1s is rapidly degraded by the proteasomes due to the degradation domain contained in XBP1u. (J) XBP1s binds directly to the FoxO1 and facilitates the degradation of FoxO1 via the 26S proteasome pathway. FoxO1 is a transcription factor that regulates gluconeogenesis by increasing the expression of phosphoenolpyruvate carboxykinase and glucose 6 phosphatase.

Automatic matches of the figure's words to Homo sapiens gene names (unchecked): PIN1, XBP1, EP300, SIRT1, HIF1A, MYC
